source.raw (SBML model, repository sybila/biodivine-boolean-models)


Species
- Cul2 ubiquitin ligase_complex: symbol csa5; levels 0-1; hgnc RBX1; hgnc CUL2; hgnc ZYG11B; hgnc ELOB; hgnc ELOC
- Zyg11B:EloBC_complex: symbol csa2; levels 0-1; hgnc ZYG11B; hgnc ELOB; hgnc ELOC
- Cul2 ubiquitin ligase:Orf10_complex: symbol csa35; levels 0-1; hgnc ZYG11B; hgnc ELOB; hgnc ELOC; hgnc RBX1; hgnc CUL2
- Cul2 ubiquitin ligase:substrate_complex_cell: symbol csa4; levels 0-1; hgnc ZYG11B; hgnc ELOB; hgnc ELOC; hgnc RBX1; hgnc CUL2
- ELOB:ELOC_complex: symbol csa1; levels 0-1; hgnc ELOB; hgnc ELOC; hgnc HGNC:11619; hgnc HGNC:11617
- NAE:Pevonedistat_complex: symbol csa12; levels 0-1; CHEBI:145535; hgnc NAE1; hgnc UBA3
- Rbx1:Cul2_complex: symbol csa3; levels 0-1; hgnc RBX1; hgnc CUL2; hgnc HGNC:9928; hgnc HGNC:2552
- Cul2 ubiquitin ligase:Orf10:substrate_complex: symbol csa34; levels 0-1; hgnc ZYg11B; hgnc ELOB; hgnc ELOC; hgnc RBX1; hgnc CUL2
- Cul2 ubiquitin ligase:N8:Orf10:E2:substrate-Ub_complex: symbol csa31; levels 0-1; hgnc UBE2; hgnc ZYG11B; hgnc ELOB; hgnc ELOC; hgnc RBX1; hgnc CUL2; hgnc NEDD8
- Cul2 ubiquitin ligase:substrate_complex_cell: symbol csa15; levels 0-1; hgnc ZYg11B; hgnc ELOB; hgnc ELOC; hgnc RBX1; hgnc CUL2; hgnc NEDD8
- Cul2 ubiquitin ligase:N8:E2:substrate-Ub_complex: symbol csa18; levels 0-1; hgnc ZYG11B; hgnc UBE2; hgnc ELOB; hgnc ELOC; hgnc RBX1; hgnc CUL2; hgnc NEDD8
- Cul2 ubiquitin ligase:N8:E2-Ub:substrate_complex: symbol csa17; levels 0-1; hgnc ZYG11B; hgnc RBX1; hgnc ELOB; hgnc ELOC; hgnc CUL2; hgnc NEDD8; hgnc UBE2
- Cul2 ubiquitin ligase:N8:substrate-Ub_complex: symbol csa20; levels 0-1; hgnc ZYG11B; hgnc ELOB; hgnc ELOC; hgnc RBX1; hgnc CUL2; hgnc NEDD8
- Cul2 ubiquitin ligase:N8_complex: symbol csa22; levels 0-1; hgnc ZYG11B; hgnc ELOB; hgnc ELOC; hgnc RBX1; hgnc CUL2; hgnc NEDD8
- Cul2 ubiquitin ligase:N8:E2:substrate_complex: symbol csa19; levels 0-1; hgnc ZYG11B; hgnc ELOB; hgnc ELOC; hgnc RBX1; hgnc CUL2; hgnc NEDD8
- Cul2 ubiquitin ligase:N8:Orf10_complex: symbol csa29; levels 0-1; hgnc ZYG11B; hgnc ELOB; hgnc ELOC; hgnc RBX1; hgnc CUL2; hgnc NEDD8
- 26S-proteasom_complex: symbol csa25; levels 0-1; fixed; GO:0000502
- Cul2 ubiquitin ligase:N8:Orf10:substrate-Ub_complex: symbol csa30; levels 0-1; fixed; hgnc ZYG11B; hgnc ELOB; hgnc ELOC; hgnc RBX1; hgnc CUL2; hgnc NEDD8
- Cul2 ubiquitin ligase:N8:Orf10:E2-Ub:substrate_complex: symbol csa32; levels 0-1; hgnc UBE2; hgnc ZYG11B; hgnc ELOB; hgnc ELOC; hgnc RBX1; hgnc CUL2; hgnc NEDD8
- CSN5_complex: symbol csa23; levels 0-1; fixed
- Cul2 ubiquitin ligase:N8:Orf10:substrate_complex: symbol csa33; levels 0-1; hgnc ZYG11B; hgnc ELOB; hgnc ELOC; hgnc RBX1; hgnc CUL2; hgnc NEDD8
- Cul2 ubiquitin ligase:N8:Orf10:0E2:substrate_complex: symbol csa28; levels 0-1; hgnc ZYG11B; hgnc ELOB; hgnc ELOC; hgnc RBX1; hgnc CUL2; hgnc NEDD8; hgnc UBE2
- UBE2M:NEDD8_complex: symbol csa14; levels 0-1; hgnc UBE2M; hgnc NEDD8; hgnc NAE1; hgnc UBA3; hgnc HGNC:12491
- NAE_complex: symbol csa9; levels 0-1; hgnc NAE1; hgnc UBA3; hgnc HGNC:621; hgnc HGNC:12470
- ELOB_rna: symbol sa9; levels 0-1; fixed; hgnc HGNC:11619
- ELOC_rna: symbol sa10; levels 0-1; fixed; hgnc HGNC:11617
- ZYG11B_rna: symbol sa11; levels 0-1; fixed; hgnc HGNC:25820
- RBX1_rna: symbol sa12; levels 0-1; fixed; hgnc HGNC:9928
- CUL2_rna: symbol sa13; levels 0-1; fixed; hgnc HGNC:2552
- E1_rna: symbol sa14; levels 0-1; fixed; hgnc UBA
- E2_rna: symbol sa15; levels 0-1; fixed; hgnc UBE2
- DUB_rna: symbol sa16; levels 0-1; fixed; hgnc DUB
- ZYG11B: symbol sa19; levels 0-1; hgnc HGNC:25820
- E1: symbol sa22; levels 0-1; hgnc UBA
- E2: symbol sa23; levels 0-1; hgnc UBE2
- DUB: symbol sa24; levels 0-1; hgnc DUB
- E1_ubiquitinated: symbol sa41; levels 0-1; hgnc UBA
- E2_ubiquitinated: symbol sa42; levels 0-1; hgnc UBE2
- Ub_simple_molecule: symbol sa43; levels 0-1; fixed
- ATP_simple_molecule: symbol sa44; levels 0-1; fixed
- AMP_simple_molecule: symbol sa45; levels 0-1
- PPi_simple_molecule: symbol sa46; levels 0-1
- Pevonedistat_drug: symbol sa54; levels 0-1; CHEBI:145535
- Orf10: symbol sa55; levels 0-1
- ubit_traget: symbol sa105; levels 0-1
- NEDD8: symbol sa118; levels 0-1; hgnc HGNC:7732
- ubit_traget_ubiquitinated: symbol sa162; levels 0-1
- NEDD8_rna: symbol sa173; levels 0-1; fixed; hgnc HGNC:7732
- NAE1_rna: symbol sa174; levels 0-1; fixed; hgnc HGNC:621
- UBA3_rna: symbol sa175; levels 0-1; fixed; hgnc HGNC:12470
- UBE2M_rna: symbol sa255; levels 0-1; fixed; hgnc HGNC:12491
- Orf10 (+)ss sgmRNA_rna: symbol sa278; levels 0-1; fixed

Logical rules
- Cul2 ubiquitin ligase_complex: level 1 if csa4 = 1 or csa35 = 1 or csa22 = 1 and csa23 = 1 or csa2 = 1 and csa3 = 1; otherwise 0
   inputs: Cul2 ubiquitin ligase:substrate_complex_cell (csa4) (activates), Cul2 ubiquitin ligase:Orf10_complex (activates), Cul2 ubiquitin ligase:N8_complex (activates), CSN5_complex (activates), Zyg11B:EloBC_complex (activates), Rbx1:Cul2_complex (activates)
- Zyg11B:EloBC_complex: level 1 if csa5 = 1 or csa1 = 1 and sa19 = 1; otherwise 0
   inputs: Cul2 ubiquitin ligase_complex (activates), ELOB:ELOC_complex (activates), ZYG11B (activates)
- Cul2 ubiquitin ligase:Orf10_complex: level 1 if csa34 = 1 or csa29 = 1 and csa23 = 1 or csa5 = 1 and sa55 = 1; otherwise 0
   inputs: Cul2 ubiquitin ligase:Orf10:substrate_complex (activates), Cul2 ubiquitin ligase:N8:Orf10_complex (activates), CSN5_complex (activates), Cul2 ubiquitin ligase_complex (activates), Orf10 (activates)
   Ref: https://dx.doi.org/10.1101/2020.03.22.002386 Remark: Orf10 might also already bind toZyg11B befpr assembly of the Cul2 ubiquitine ligase
- Cul2 ubiquitin ligase:substrate_complex_cell (csa4): level 1 if sa105 = 1 and csa5 = 1; otherwise 0
   inputs: ubit_traget (activates), Cul2 ubiquitin ligase_complex (activates)
- ELOB:ELOC_complex: level 1 if csa2 = 1 or sa9 = 1 or csa1 = 1 or sa10 = 1 or csa1 = 1; otherwise 0
   inputs: Zyg11B:EloBC_complex (activates), ELOB_rna (activates), ELOB:ELOC_complex (activates), ELOC_rna (activates)
- NAE:Pevonedistat_complex: level 1 if csa9 = 1 and sa54 = 1; otherwise 0
   inputs: NAE_complex (activates), Pevonedistat_drug (activates)
   Ref: https://doi.org/10.1182/blood-2018-02-829051
- Rbx1:Cul2_complex: level 1 if csa5 = 1 or sa12 = 1 or csa3 = 1 or sa13 = 1 or csa3 = 1; otherwise 0
   inputs: Cul2 ubiquitin ligase_complex (activates), RBX1_rna (activates), Rbx1:Cul2_complex (activates), CUL2_rna (activates)
- Cul2 ubiquitin ligase:Orf10:substrate_complex: level 1 if csa35 = 1 and sa105 = 1; otherwise 0
   inputs: Cul2 ubiquitin ligase:Orf10_complex (activates), ubit_traget (activates)
- Cul2 ubiquitin ligase:N8:Orf10:E2:substrate-Ub_complex: level 1 if csa32 = 1; otherwise 0
   inputs: Cul2 ubiquitin ligase:N8:Orf10:E2-Ub:substrate_complex (activates)
- Cul2 ubiquitin ligase:substrate_complex_cell (csa15): level 1 if csa19 = 1 or csa17 = 1 or csa14 = 1 and csa4 = 1; otherwise 0
   inputs: Cul2 ubiquitin ligase:N8:E2:substrate_complex (activates), Cul2 ubiquitin ligase:N8:E2-Ub:substrate_complex (activates), UBE2M:NEDD8_complex (activates), Cul2 ubiquitin ligase:substrate_complex_cell (csa4) (activates)
   Ref: (1) Neddylation: https://doi.org/10.1182/blood-2018-02-829051 (2) Ordering of events (here neddylation before E2 binding): https://doi.org/10.1593/neo.06520
- Cul2 ubiquitin ligase:N8:E2:substrate-Ub_complex: level 1 if csa17 = 1; otherwise 0
   inputs: Cul2 ubiquitin ligase:N8:E2-Ub:substrate_complex (activates)
- Cul2 ubiquitin ligase:N8:E2-Ub:substrate_complex: level 1 if csa15 = 1 and sa42 = 1; otherwise 0
   inputs: Cul2 ubiquitin ligase:substrate_complex_cell (csa15) (activates), E2_ubiquitinated (activates)
- Cul2 ubiquitin ligase:N8:substrate-Ub_complex: level 1 if csa18 = 1; otherwise 0
   inputs: Cul2 ubiquitin ligase:N8:E2:substrate-Ub_complex (activates)
- Cul2 ubiquitin ligase:N8_complex: level 1 if csa20 = 1; otherwise 0
   inputs: Cul2 ubiquitin ligase:N8:substrate-Ub_complex (activates)
- Cul2 ubiquitin ligase:N8:E2:substrate_complex: level 1 if csa15 = 1 and sa23 = 1; otherwise 0
   inputs: Cul2 ubiquitin ligase:substrate_complex_cell (csa15) (activates), E2 (activates)
- Cul2 ubiquitin ligase:N8:Orf10_complex: level 1 if csa30 = 1; otherwise 0
   inputs: Cul2 ubiquitin ligase:N8:Orf10:substrate-Ub_complex (activates)
- Cul2 ubiquitin ligase:N8:Orf10:E2-Ub:substrate_complex: level 1 if csa33 = 1 and sa42 = 1; otherwise 0
   inputs: Cul2 ubiquitin ligase:N8:Orf10:substrate_complex (activates), E2_ubiquitinated (activates)
- Cul2 ubiquitin ligase:N8:Orf10:substrate_complex: level 1 if csa28 = 1 or csa32 = 1 or csa34 = 1 and csa14 = 1; otherwise 0
   inputs: Cul2 ubiquitin ligase:N8:Orf10:0E2:substrate_complex (activates), Cul2 ubiquitin ligase:N8:Orf10:E2-Ub:substrate_complex (activates), Cul2 ubiquitin ligase:Orf10:substrate_complex (activates), UBE2M:NEDD8_complex (activates)
- Cul2 ubiquitin ligase:N8:Orf10:0E2:substrate_complex: level 1 if csa33 = 1 and sa23 = 1; otherwise 0
   inputs: Cul2 ubiquitin ligase:N8:Orf10:substrate_complex (activates), E2 (activates)
- UBE2M:NEDD8_complex: level 1 if sa118 = 1 and csa9 = 1 or sa255 = 1 or csa14 = 1 and csa4 = 1 or csa34 = 1 and csa14 = 1; otherwise 0
   inputs: NEDD8 (activates), NAE_complex (activates), UBE2M_rna (activates), UBE2M:NEDD8_complex (activates), Cul2 ubiquitin ligase:substrate_complex_cell (csa4) (activates), Cul2 ubiquitin ligase:Orf10:substrate_complex (activates)
   Ref: https://doi.org/10.1182/blood-2018-02-829051 Ref: https://doi.org/10.1182/blood-2018-02-829051 Ref: (1) Neddylation: https://doi.org/10.1182/blood-2018-02-829051 (2) Ordering of events (here neddylation before E2 binding): https://doi.org/10.1593/neo.06520
- NAE_complex: level 1 if csa12 = 1 or sa174 = 1 or csa9 = 1 or sa175 = 1 or csa9 = 1; otherwise 0
   inputs: NAE:Pevonedistat_complex (activates), NAE1_rna (activates), NAE_complex (activates), UBA3_rna (activates)
   Ref: https://doi.org/10.1182/blood-2018-02-829051
- ZYG11B: level 1 if sa11 = 1 or csa2 = 1; otherwise 0
   inputs: ZYG11B_rna (activates), Zyg11B:EloBC_complex (activates)
- E1: level 1 if sa23 = 1 and sa41 = 1 or sa14 = 1; otherwise 0
   inputs: E2 (activates), E1_ubiquitinated (activates), E1_rna (activates)
- E2: level 1 if sa15 = 1 or csa18 = 1 or csa19 = 1 or csa28 = 1; otherwise 0
   inputs: E2_rna (activates), Cul2 ubiquitin ligase:N8:E2:substrate-Ub_complex (activates), Cul2 ubiquitin ligase:N8:E2:substrate_complex (activates), Cul2 ubiquitin ligase:N8:Orf10:0E2:substrate_complex (activates)
- DUB: level 1 if sa16 = 1; otherwise 0
   inputs: DUB_rna (activates)
- E1_ubiquitinated: level 1 if sa22 = 1 and sa43 = 1 and sa44 = 1; otherwise 0
   inputs: E1 (activates), Ub_simple_molecule (activates), ATP_simple_molecule (activates)
- E2_ubiquitinated: level 1 if sa23 = 1 and sa41 = 1 or csa17 = 1 or csa32 = 1; otherwise 0
   inputs: E2 (activates), E1_ubiquitinated (activates), Cul2 ubiquitin ligase:N8:E2-Ub:substrate_complex (activates), Cul2 ubiquitin ligase:N8:Orf10:E2-Ub:substrate_complex (activates)
- AMP_simple_molecule: level 1 if sa22 = 1 and sa43 = 1 and sa44 = 1; otherwise 0
   inputs: E1 (activates), Ub_simple_molecule (activates), ATP_simple_molecule (activates)
- PPi_simple_molecule: level 1 if sa22 = 1 and sa43 = 1 and sa44 = 1; otherwise 0
   inputs: E1 (activates), Ub_simple_molecule (activates), ATP_simple_molecule (activates)
- Pevonedistat_drug: level 1 if csa12 = 1; otherwise 0
   inputs: NAE:Pevonedistat_complex (activates)
   Ref: https://doi.org/10.1182/blood-2018-02-829051
- Orf10: level 1 if sa278 = 1 or csa35 = 1; otherwise 0
   inputs: Orf10 (+)ss sgmRNA_rna (activates), Cul2 ubiquitin ligase:Orf10_complex (activates)
- ubit_traget: level 1 if csa4 = 1 or csa34 = 1 or sa162 = 1 and sa24 = 1; otherwise 0
   inputs: Cul2 ubiquitin ligase:substrate_complex_cell (csa4) (activates), Cul2 ubiquitin ligase:Orf10:substrate_complex (activates), ubit_traget_ubiquitinated (activates), DUB (activates)
- NEDD8: level 1 if sa173 = 1; otherwise 0
   inputs: NEDD8_rna (activates)
- ubit_traget_ubiquitinated: level 1 if csa20 = 1 or csa30 = 1; otherwise 0
   inputs: Cul2 ubiquitin ligase:N8:substrate-Ub_complex (activates), Cul2 ubiquitin ligase:N8:Orf10:substrate-Ub_complex (activates)